Pathway figure: The Role of Delta-like 1 Shedding in Muscle Cell Self-Renewal and Differentiation
Paper: The Role of Delta-like 1 Shedding in Muscle Cell Self-Renewal and Differentiation. Danqiong Sun, et al. J Cell Sci. ;121(Pt 22):3815-3823. PMC2636845, F7
Text mining of the figure suggests these Homo sapiens genes: NOTCH1, PAX7, NOTCH4, NOTCH3, MYOD1, NOTCH2

Caption: The Notch pathway is active in proliferating Pax7+/MyoD+ cells derived from Pax7+ quiescent satellite cells. Upon exit from the cell cycle, Notch signaling is down-regulated in Pax7+/MyoD+ cells that later become Pax7−/MyoD+, progress into differentiation, and eventually fuse to give rise to myofibers. The level of Notch activity (shown as the yellow gradient) is maintained (or up-regulated) in Pax7+/MyoD− cells that replenish the pool of satellite cells. The balance between Pax7+/MyoD− and Pax7+/MyoD+ cells is maintained by Dll1 shedding by ADAM proteases in a stochastic and cell density-dependent manner. Dll1 shedding in a pool of cells leads to ligand depletion and down-regulation of Notch signaling in neighboring cells, maintenance of MyoD expression, and eventually loss of Pax7 expression. Cells in which Dll1 cleavage takes place acquire higher level of Notch activity than their neighbors, leading to down-regulation of MyoD and sustained Pax7 expression.
